Causal activity model. Organism: Homo sapiens.

1. intracellularly cGMP-activated cation channel activity, enabled by intracellular cyclic nucleotide activated cation channel complex (made of CNGA3, CNGB3) [direct assay: PMID 12815043]
   calcium(2+) (located in extracellular region) + sodium(1+) (located in extracellular region) => calcium(2+) (located in cytoplasmic side of plasma membrane) + sodium(1+) (located in cytoplasmic side of plasma membrane) [PMID 12815043]
   occurs in: photoreceptor outer segment membrane (part of retinal cone cell) [GO_REF:0000024]
   part of: visual perception [PMID 10958649, PMID 11536077, PMID 15712225]
   small-molecule activator (+): 3',5'-cyclic GMP(1-)
2. G protein-coupled photoreceptor activity, enabled by OPN1SW [sequence similarity: GO_REF:0000024]
   input: GNAT2 [GO_REF:0000024]
   occurs in: cone photoreceptor disc membrane (part of retinal cone cell) [PMID 31380578]
   part of: transducin-mediated opsin signaling pathway (part of absorption of visible light (part of visual perception)) [GO_REF:0000024]
   small-molecule activator (+): all-trans-retinal
   directly positively regulates (+) step 3 (GNAT2 G protein activity) [author statement supported by traceable reference: PMID 31097585]
3. G protein activity, enabled by GNAT2 [mutant phenotype: PMID 12077706]
   occurs in: cone photoreceptor disc membrane (part of retinal cone cell) [PMID 2534964]
   part of: transducin-mediated opsin signaling pathway (part of visual perception) [PMID 12077706]
   directly negatively regulates (-) step 4 (PDE6H enzyme inhibitor activity) [mutant phenotype: PMID 12077706]
4. enzyme inhibitor activity, enabled by PDE6H (part of membrane protein complex) [sequence similarity: GO_REF:0000024]
   occurs in: cone photoreceptor disc membrane (part of retinal cone cell) [GO_REF:0000024]
   part of: transducin-mediated opsin signaling pathway (part of visual perception) [GO_REF:0000024]
   directly negatively regulates (-) step 5 (PDE6C 3',5'-cyclic-GMP phosphodiesterase activity) [sequence similarity: GO_REF:0000024]
5. 3',5'-cyclic-GMP phosphodiesterase activity, enabled by PDE6C [direct assay: PMID 21127010]
   3',5'-cyclic GMP(1-) => guanosine 5'-monophosphate(2-) [PMID 21127010]
   occurs in: cone photoreceptor disc membrane (part of retinal cone cell) [GO_REF:0000024]
   part of: nuclear-transcribed mRNA catabolic process, no-go decay (part of visual perception) [PMID 21127010]

Gene products: CNGA3, CNGB3, GNAT2, OPN1SW, PDE6C, PDE6H

Model: Blue light signaling mediated by OPN1SW photoreceptor via G-alpha-t (transducin)_Visual perception (Human)